MNXR175919: RXN-11116.c

Reaction: CPD-12086 + H(+) + AMP = 2-hydroxybenzoyl-5'-AMP + CPD-12092
Mass and charge balanced.
Compounds:
- CPD-12086 (MNXM11164; seedM:cpd23226), C24H36N4O11PS2*2, charge 1, SMILES [*][NH2+][C@@H](COP(=O)([O-])OCC(C)(C)[C@@H](O)C(=O)NCCC(=O)NCCSC(=O)[C@@H]([NH3+])CSC(=O)C1=CC=CC=C1O)C([*])=O
- H(+) (MNXM1; mnx:PROTON), H, charge 1, SMILES [H+]
- AMP (MNXM728294; chebi:456215), C10H12N5O7P, charge -2, SMILES NC1=NC=NC2=C1N=CN2[C@@H]1O[C@H](COP(=O)([O-])[O-])[C@@H](O)[C@H]1O
- 2-hydroxybenzoyl-5'-AMP (MNXM7760; chebi:86458), C17H17N5O9P, charge -1, SMILES NC1=NC=NC2=C1N=CN2[C@@H]1O[C@H](COP(=O)([O-])OC(=O)C2=C(O)C=CC=C2)[C@@H](O)[C@H]1O
- CPD-12092 (MNXM96186; seedM:cpd23232), C17H32N4O9PS2*2, charge 1, SMILES [*][NH2+][C@@H](COP(=O)([O-])OCC(C)(C)[C@@H](O)C(=O)NCCC(=O)NCCSC(=O)[C@@H]([NH3+])CS)C([*])=O

The same reaction in each source database:
- ModelSEED rxn21409 (RXN-11116.c): salicylate-adenylate + CPD-12092 = AMP + 2 H+ + CPD-12086
